Ortholog: ER membrane protein complex subunit 6
KEGG ortholog K23567
Symbol: EMC6, TMEM93

Functional classification
KEGG Orthology (KO) > Brite Hierarchies > Protein families: genetic information processing > Membrane trafficking
Membrane trafficking > Endoplasmic reticulum (ER) - Golgi transport > Others > ER membrane protein complex

Genes in model organisms
Homo sapiens (human): EMC6
Mus musculus (house mouse): Emc6
Drosophila melanogaster (fruit fly): EMC6
Caenorhabditis elegans (nematode): emc-6
Saccharomyces cerevisiae (budding yeast): EMC6
Arabidopsis thaliana (thale cress): AT5G49540
Rattus norvegicus (rat): Emc6
Danio rerio (zebrafish): emc6
Schizosaccharomyces pombe (fission yeast): emc6
Oryza sativa japonica (Japanese rice): 4324140

Cross-references
TC: 3.A.27.1

References
Li Y et al. A novel ER-localized transmembrane protein, EMC6, interacts with RAB5A and regulates cell autophagy. Autophagy 9:150-63 (2013) PMID:23182941
